Pathway: phosphatidylcholine biosynthesis
Organism: Plasmodium falciparum (isolate 3D7)

Class: Phospholipid metabolism

Sub-pathway: phosphocholine from phosphoethanolamine
Member: Phosphoethanolamine N-methyltransferase, gene PMT, UniProt Q8IDQ9, EC 2.1.1.103
  phosphoethanolamine + S-adenosyl-L-methionine => N-methylethanolamine phosphate + S-adenosyl-L-homocysteine + H(+) [RHEA:20365] PMID:15073329, PMID:15664981, PMID:18178564, PMID:18694927, PMID:22117061, PMID:22771008, PMID:25288796
  N-methylethanolamine phosphate + S-adenosyl-L-methionine => N,N-dimethylethanolamine phosphate + S-adenosyl-L-homocysteine + H(+) [RHEA:25321] PMID:15073329, PMID:15664981, PMID:18178564, PMID:18694927, PMID:22117061, PMID:22771008, PMID:25288796
  N,N-dimethylethanolamine phosphate + S-adenosyl-L-methionine => phosphocholine + S-adenosyl-L-homocysteine + H(+) [RHEA:25325] PMID:15073329, PMID:15664981, PMID:18178564, PMID:18694927, PMID:22117061, PMID:22771008, PMID:25288796
  Regulation: Inhibited by phosphocholine (PubMed:15073329). Inhibited by hexadecylphosphocholine (miltefosine) (PubMed:15073329). Inhibited by S-adenosyl-l-homocysteine (PubMed:15073329). Weakly inhibited in vitro by amodiaquine, chloroquine and primaquine (PubMed:22771008). Inhibited by NSC-158011 (PubMed:24145416).
  Location: Golgi apparatus membrane; Peripheral membrane protein. Cytoplasm
  Evidence for the pathway: experimental (PMID:15073329, PMID:15664981, PMID:18178564, PMID:18694927)
